Pathway: glycerophospholipid metabolism
Organism: Bartonella bacilliformis (strain ATCC 35685 / KC583 / Herrer 020/F12,63)

Class: Membrane lipid metabolism

Member: Glycerol-3-phosphate dehydrogenase [NAD(P)+], gene gpsA (BARBAKC583_1191), UniProt A1UTZ3, EC 1.1.1.94
  dihydroxyacetone phosphate + NADH + H(+) => sn-glycerol 3-phosphate + NAD(+) [RHEA:11092]
  dihydroxyacetone phosphate + NADPH + H(+) => sn-glycerol 3-phosphate + NADP(+) [RHEA:11096]
  Location: Cytoplasm
  Evidence for the pathway: by sequence model
